# CTDSPL
Organism: Homo sapiens
Modification: dephosphorylation
Protein name: CTD small phosphatase-like protein

Substrates and sites (the sources may list a subunit or partner of the modifying enzyme):
- RB1: Ser807 [DEPOD, SIGNOR; PMID 15051889]; Ser811 [DEPOD, SIGNOR; PMID 15051889]
- SMAD1: Ser187 [DEPOD, SIGNOR; PMID 16882717, 17085434]; Ser195 [DEPOD, SIGNOR; PMID 16882717, 17085434]; Ser206 [DEPOD, SIGNOR; PMID 16882717, 17085434]; Ser214 [SIGNOR; PMID 17085434]
- SMAD2: Thr8 [DEPOD; PMID 17035229, 17085434]; Thr220 [SIGNOR; PMID 17035229]; Ser245 [DEPOD, SIGNOR; PMID 17035229, 17085434]; Ser250 [DEPOD, SIGNOR; PMID 17035229, 17085434]; Ser255 [DEPOD, SIGNOR; PMID 17035229, 17085434]
- SMAD3: Thr8 [DEPOD; PMID 17035229]; Ser204 [DEPOD, SIGNOR; PMID 17035229]; Ser208 [DEPOD, SIGNOR; PMID 17035229]; Ser213 [DEPOD, SIGNOR; PMID 17035229]